D-glucarate degradation I

Source: MetaCyc pathway diagram

Processes:
1. D-glucarate => 5-dehydro-4-deoxy-D-glucarate + H2O
   catalysed by: GudD; GudD (needs or is activated by Mg2+) (inhibited by D-idarate, L-tartrate, D-galactarate, Co2+, 4-deoxy-D-glucarate, Mn2+, p-chloromercuriphenylsulfonate, xylarohydroxamate)
2. 5-dehydro-4-deoxy-D-glucarate <=> tartronate semialdehyde + pyruvate
   catalysed by: GarL (needs or is activated by Mg2+) (inhibited by a hexonic acid, Kdo, KDGP, D-galactarate, acetate, D-glucarate, a tetrarate, 2-keto-D-gluconate, a hexaric acid, EDTA, nitrate, hydrogen cyanide, chloride, a pentaric acid, bromide, a xylarate, ketodeoxyheptonate, a hexuronate, diphosphate, fluoride)
3. H+ + tartronate semialdehyde + NAD(P)H => NAD(P)+ + D-glycerate
4. ATP + D-glycerate => H+ + 2-phospho-D-glycerate + ADP
   catalysed by: glycerate 2-kinase; GlxK; GarK; GckA; glycerate 2-kinase (needs or is activated by ammonium, K+)

Identifier: GLUCARDEG-PWY
